One subsystem of Escherichia_coli_MG1655_HMOs (BioModels MODEL2405300001), a genome-scale metabolic model of Escherichia coli: 987 reactions and 596 genes (part 1 of 8).
The model assigns no subsystems; reactions are grouped by the KEGG pathway of their KEGG reaction, so a group may be only a fragment of its pathway.

1. 1,2 diacylglycerol transport via flipping (periplasm to cytoplasm, n-C14:0)
   1,2-Diacyl-sn-glycerol (ditetradecanoyl, n-C14:0) [periplasm] -> 1,2-Diacyl-sn-glycerol (ditetradecanoyl, n-C14:0) [cytosol]

2. 1,2 diacylglycerol transport via flipping (periplasm to cytoplasm, n-C16:0)
   1,2-Diacyl-sn-glycerol (dihexadecanoyl, n-C16:0) [periplasm] -> 1,2-Diacyl-sn-glycerol (dihexadecanoyl, n-C16:0) [cytosol]

3. 1,2 diacylglycerol transport via flipping (periplasm to cytoplasm, n-C18:0)
   1,2-Diacyl-sn-glycerol (dioctadecanoyl, n-C18:0) [periplasm] -> 1,2-Diacyl-sn-glycerol (dioctadecanoyl, n-C18:0) [cytosol]

4. 1,2 diacylglycerol transport via flipping (periplasm to cytoplasm, n-C18:1)
   1,2-Diacyl-sn-glycerol (dioctadec-11-enoyl, n-C18:1) [periplasm] -> 1,2-Diacyl-sn-glycerol (dioctadec-11-enoyl, n-C18:1) [cytosol]

5. (R)-Propane-1,2-diol transport via diffusion (extracellular to periplasm)
   (R)-Propane-1,2-diol [extracellular space] <-> (R)-Propane-1,2-diol [periplasm]
   Genes: NP_414776.1 or NP_415449.1 or NP_415895.1 or NP_416719.1 or YP_009518782.1

6. (R)-Propane-1,2-diol facilitated transport (periplasm)
   (R)-Propane-1,2-diol [periplasm] <-> (R)-Propane-1,2-diol [cytosol]

7. (S)-Propane-1,2-diol transport via diffusion (extracellular to periplasm)
   (S)-Propane-1,2-diol [extracellular space] <-> (S)-Propane-1,2-diol [periplasm]
   Genes: NP_414776.1 or NP_415449.1 or NP_415895.1 or NP_416719.1 or YP_009518782.1

8. 1,4-alpha-D-glucan transport via diffusion (extracellular to periplasm) irreversible, EC 2.4.1.161
   1,4-alpha-D-glucan [extracellular space] -> 1,4-alpha-D-glucan [periplasm]
   Genes: NP_418460.1

9. 1,4-alpha-D-glucan transport via ABC system (periplasm)
   1,4-alpha-D-glucan [periplasm] + ATP [cytosol] + H2O [cytosol] -> 1,4-alpha-D-glucan [cytosol] + ADP [cytosol] + H+ [cytosol] + Phosphate [cytosol]
   Genes: (NP_416270.1 and NP_418456.1) or (NP_418456.1 and NP_418457.1 and NP_418458.1 and NP_418459.1)

10. 23cAMP transport via diffusion (extracellular to periplasm)
   2',3'-Cyclic AMP [extracellular space] <-> 2',3'-Cyclic AMP [periplasm]
   Genes: NP_414776.1 or NP_415449.1 or NP_415895.1 or NP_416719.1 or YP_009518782.1

11. 23cCMP transport via diffusion (extracellular to periplasm)
   2',3'-Cyclic CMP [extracellular space] <-> 2',3'-Cyclic CMP [periplasm]
   Genes: NP_414776.1 or NP_415449.1 or NP_415895.1 or NP_416719.1 or YP_009518782.1

12. 23cGMP transport via diffusion (extracellular to periplasm)
   2',3'-Cyclic GMP [extracellular space] <-> 2',3'-Cyclic GMP [periplasm]
   Genes: NP_414776.1 or NP_415449.1 or NP_415895.1 or NP_416719.1 or YP_009518782.1

13. 23cUMP transport via diffusion (extracellular to periplasm)
   2',3'-Cyclic UMP [extracellular space] <-> 2',3'-Cyclic UMP [periplasm]
   Genes: NP_414776.1 or NP_415449.1 or NP_415895.1 or NP_416719.1 or YP_009518782.1

14. 2,3-diaminopropionate transport via diffusion
   2,3-diaminopropionate [extracellular space] <-> 2,3-diaminopropionate [periplasm]
   Genes: NP_414776.1 or NP_415449.1 or NP_415895.1 or NP_416719.1 or YP_009518782.1

15. 2,3-diaminopropionate transport in via proton symport
   2,3-diaminopropionate [periplasm] + H+ [periplasm] -> 2,3-diaminopropionate [cytosol] + H+ [cytosol]

16. 2 5 diketo D gluconate transport via diffusion  extracellular to periplasm
   2,5-diketo-D-gluconate [extracellular space] <-> 2,5-diketo-D-gluconate [periplasm]

17. 2 5 diketo D gluconate transport via proton symport  reversible  periplasm
   2,5-diketo-D-gluconate [periplasm] + H+ [periplasm] -> 2,5-diketo-D-gluconate [cytosol] + H+ [cytosol]

18. Meso-2,6-Diaminoheptanedioate transport via diffusion (extracellular to periplasm)
   Meso-2,6-Diaminoheptanedioate [extracellular space] <-> Meso-2,6-Diaminoheptanedioate [periplasm]
   Genes: NP_414776.1 or NP_415449.1 or NP_415895.1 or NP_416719.1 or YP_009518782.1

19. M-diaminopimelic acid ABC transport (periplasm)
   Meso-2,6-Diaminoheptanedioate [periplasm] + ATP [cytosol] + H2O [cytosol] -> Meso-2,6-Diaminoheptanedioate [cytosol] + ADP [cytosol] + H+ [cytosol] + Phosphate [cytosol]
   Genes: NP_416430.1

20. 2-Acyl-sn-glycero-3-phosphatidate (n-C12:0) transporter via facilitated diffusion (periplasm)
   2-dodecanoyl-sn-glycerol 3-phosphate [periplasm] -> 2-dodecanoyl-sn-glycerol 3-phosphate [cytosol]
   Genes: NP_417312.1

21. 2-Acyl-sn-glycero-3-phosphatidate (n-C14:1) transporter via facilitated diffusion (periplasm)
   2-tetradec-7-enoyl-sn-glycerol 3-phosphate [periplasm] -> 2-tetradec-7-enoyl-sn-glycerol 3-phosphate [cytosol]
   Genes: NP_417312.1

22. 2-Acyl-sn-glycero-3-phosphatidate (n-C16:1) transporter via facilitated diffusion (periplasm)
   2-hexadec-9-enoyl-sn-glycerol 3-phosphate [periplasm] -> 2-hexadec-9-enoyl-sn-glycerol 3-phosphate [cytosol]
   Genes: NP_417312.1

23. 2-Acyl-sn-glycero-3-phosphoethanolamine (n-C12:0) transporter via facilitated diffusion (periplasm)
   2-Acyl-sn-glycero-3-phosphoethanolamine (n-C12:0) [periplasm] -> 2-Acyl-sn-glycero-3-phosphoethanolamine (n-C12:0) [cytosol]
   Genes: NP_417312.1

24. 2-Acyl-sn-glycero-3-phosphoethanolamine (n-C14:0) transporter via facilitated diffusion (periplasm)
   2-Acyl-sn-glycero-3-phosphoethanolamine (n-C14:0) [periplasm] -> 2-Acyl-sn-glycero-3-phosphoethanolamine (n-C14:0) [cytosol]
   Genes: NP_417312.1

25. 2-Acyl-sn-glycero-3-phosphoethanolamine (n-C14:1) transporter via facilitated diffusion (periplasm)
   2-Acyl-sn-glycero-3-phosphoethanolamine (n-C14:1) [periplasm] -> 2-Acyl-sn-glycero-3-phosphoethanolamine (n-C14:1) [cytosol]
   Genes: NP_417312.1

26. 2-Acyl-sn-glycero-3-phosphoethanolamine (n-C16:0) transporter via facilitated diffusion (periplasm)
   2-Acyl-sn-glycero-3-phosphoethanolamine (n-C16:0) [periplasm] -> 2-Acyl-sn-glycero-3-phosphoethanolamine (n-C16:0) [cytosol]
   Genes: NP_417312.1

27. 2-Acyl-sn-glycero-3-phosphoethanolamine (n-C16:1) transporter via facilitated diffusion (periplasm)
   2-Acyl-sn-glycero-3-phosphoethanolamine (n-C16:1) [periplasm] -> 2-Acyl-sn-glycero-3-phosphoethanolamine (n-C16:1) [cytosol]
   Genes: NP_417312.1

28. 2-Acyl-sn-glycero-3-phosphoethanolamine (n-C18:0) transporter via facilitated diffusion (periplasm)
   2-Acyl-sn-glycero-3-phosphoethanolamine (n-C18:0) [periplasm] -> 2-Acyl-sn-glycero-3-phosphoethanolamine (n-C18:0) [cytosol]
   Genes: NP_417312.1

29. 2-Acyl-sn-glycero-3-phosphoethanolamine (n-C18:1) transporter via facilitated diffusion (periplasm)
   2-Acyl-sn-glycero-3-phosphoethanolamine (n-C18:1) [periplasm] -> 2-Acyl-sn-glycero-3-phosphoethanolamine (n-C18:1) [cytosol]
   Genes: NP_417312.1

30. 2-Acyl-sn-glycero-3-phosphoglycerol (n-C12:0) transporter via facilitated diffusion (periplasm)
   2-Acyl-sn-glycero-3-phosphoglycerol (n-C12:0) [periplasm] -> 2-Acyl-sn-glycero-3-phosphoglycerol (n-C12:0) [cytosol]
   Genes: NP_417312.1

31. 2-Acyl-sn-glycero-3-phosphoglycerol (n-C14:0) transporter via facilitated diffusion (periplasm)
   2-Acyl-sn-glycero-3-phosphoglycerol (n-C14:0) [periplasm] -> 2-Acyl-sn-glycero-3-phosphoglycerol (n-C14:0) [cytosol]
   Genes: NP_417312.1

32. 2-Acyl-sn-glycero-3-phosphoglycerol (n-C14:1) transporter via facilitated diffusion (periplasm)
   2-Acyl-sn-glycero-3-phosphoglycerol (n-C14:1) [periplasm] -> 2-Acyl-sn-glycero-3-phosphoglycerol (n-C14:1) [cytosol]
   Genes: NP_417312.1

33. 2-Acyl-sn-glycero-3-phosphoglycerol (n-C16:0) transporter via facilitated diffusion (periplasm)
   2-Acyl-sn-glycero-3-phosphoglycerol (n-C16:0) [periplasm] -> 2-Acyl-sn-glycero-3-phosphoglycerol (n-C16:0) [cytosol]
   Genes: NP_417312.1

34. 2-Acyl-sn-glycero-3-phosphoglycerol (n-C16:1) transporter via facilitated diffusion (periplasm)
   2-Acyl-sn-glycero-3-phosphoglycerol (n-C16:1) [periplasm] -> 2-Acyl-sn-glycero-3-phosphoglycerol (n-C16:1) [cytosol]
   Genes: NP_417312.1

35. 2-Acyl-sn-glycero-3-phosphoglycerol (n-C18:0) transporter via facilitated diffusion (periplasm)
   2-Acyl-sn-glycero-3-phosphoglycerol (n-C18:0) [periplasm] -> 2-Acyl-sn-glycero-3-phosphoglycerol (n-C18:0) [cytosol]
   Genes: NP_417312.1

36. 2-Acyl-sn-glycero-3-phosphoglycerol (n-C18:1) transporter via facilitated diffusion (periplasm)
   2-Acyl-sn-glycero-3-phosphoglycerol (n-C18:1) [periplasm] -> 2-Acyl-sn-glycero-3-phosphoglycerol (n-C18:1) [cytosol]
   Genes: NP_417312.1

37. 2 Phosphoglycolate transport inout via proton symport
   2-Phosphoglycolate [extracellular space] + H+ [extracellular space] <-> 2-Phosphoglycolate [cytosol] + H+ [cytosol]

38. D Glycerate 2 phosphate transport via diffusion extracellular to periplasm
   D-Glycerate 2-phosphate [extracellular space] <-> D-Glycerate 2-phosphate [periplasm]
   Genes: NP_414776.1 or NP_415895.1 or NP_416719.1 or YP_009518782.1

39. D Glycerate 2 phosphate phosphate antiporter periplasm
   D-Glycerate 2-phosphate [periplasm] + Phosphate [cytosol] -> D-Glycerate 2-phosphate [cytosol] + Phosphate [periplasm]

40. Dihydroxyphenylacetaldehyde transport via diffusion (extracellular to periplasm)
   3,4-Dihydroxyphenylacetaldehyde [extracellular space] <-> 3,4-Dihydroxyphenylacetaldehyde [periplasm]
   Genes: NP_414776.1 or NP_415449.1 or NP_415895.1 or NP_416719.1 or YP_009518782.1

41. 3AMP transport via diffusion (extracellular to periplasm)
   3 AMP [extracellular space] <-> 3 AMP [periplasm]
   Genes: NP_414776.1 or NP_415449.1 or NP_415895.1 or NP_416719.1 or YP_009518782.1

42. 3CMP transport via diffusion (extracellular to periplasm)
   3 CMP [extracellular space] <-> 3 CMP [periplasm]
   Genes: NP_414776.1 or NP_415449.1 or NP_415895.1 or NP_416719.1 or YP_009518782.1

43. 3GMP transport via diffusion (extracellular to periplasm)
   Guanosine 3 phosphate [extracellular space] <-> Guanosine 3 phosphate [periplasm]
   Genes: NP_414776.1 or NP_415449.1 or NP_415895.1 or NP_416719.1 or YP_009518782.1

44. 3-methylbutanoic acid transport via diffusion (extracellular to periplasm)
   3-Methylbutanoic acid [extracellular space] <-> 3-Methylbutanoic acid [periplasm]
   Genes: NP_417096.1 or YP_026228.1

45. Fatty-acid--CoA ligase (isovalerate transport via vectoral Co-A coupling)
   3-Methylbutanoic acid [periplasm] + ATP [cytosol] + CoA [cytosol] + H+ [periplasm] -> AMP [cytosol] + H+ [cytosol] + Isovaleryl-CoA [cytosol] + Diphosphate [cytosol]

46. LalaDgluMdap (tripeptide) transport via diffusion (extracellular to periplasm)
   L-alanine-D-glutamate-meso-2,6-diaminoheptanedioate [extracellular space] <-> L-alanine-D-glutamate-meso-2,6-diaminoheptanedioate [periplasm]
   Genes: NP_414776.1 or NP_415449.1 or NP_415895.1 or NP_416719.1 or YP_009518782.1

47. Tripeptide (LalaDgluMdap) transport via ABC system (periplasm)
   L-alanine-D-glutamate-meso-2,6-diaminoheptanedioate [periplasm] + ATP [cytosol] + H2O [cytosol] -> L-alanine-D-glutamate-meso-2,6-diaminoheptanedioate [cytosol] + ADP [cytosol] + H+ [cytosol] + Phosphate [cytosol]
   Genes: NP_415469.1 or (NP_415760.1 and NP_415761.1 and NP_415763.1 and YP_025300.1) or (NP_416682.4 and NP_416683.1 and NP_416684.1 and NP_416685.1) or (NP_415759.1 and NP_415760.1 and NP_415761.1 and NP_415763.1 and YP_025300.1) or (NP_415760.1 and NP_415761.1 and NP_415763.1 and NP_415845.2 and YP_025300.1)

48. 3 Phospho D glycerate transport via diffusion extracellular to periplasm
   3-Phospho-D-glycerate [extracellular space] <-> 3-Phospho-D-glycerate [periplasm]
   Genes: NP_414776.1 or NP_415895.1 or NP_416719.1 or YP_009518782.1

49. 3 Phospho D glycerate phosphate antiporter periplasm
   3-Phospho-D-glycerate [periplasm] + Phosphate [cytosol] -> 3-Phospho-D-glycerate [cytosol] + Phosphate [periplasm]

50. 3UMP transport via diffusion (extracellular to periplasm)
   3 UMP [extracellular space] <-> 3 UMP [periplasm]
   Genes: NP_414776.1 or NP_415449.1 or NP_415895.1 or NP_416719.1 or YP_009518782.1

51. P-aminobenzoyl glutamate transport via diffusion (extracellular to periplasm)
   4-aminobenzoyl-glutamate [extracellular space] <-> 4-aminobenzoyl-glutamate [periplasm]
   Genes: NP_414776.1 or NP_415449.1 or NP_415895.1 or NP_416719.1

52. P-aminobenzoyl glutamate:H+ symporter
   4-aminobenzoyl-glutamate [periplasm] + H+ [periplasm] -> 4-aminobenzoyl-glutamate [cytosol] + H+ [cytosol]
   Genes: NP_415852.2

53. 4-hydroxybenzaldehyde transport via diffusion (extracellular to periplasm)
   4-Hydroxybenzaldehyde [extracellular space] <-> 4-Hydroxybenzaldehyde [periplasm]
   Genes: NP_417096.1 or YP_026228.1

54. MNXR68734
   4-Hydroxy-benzyl alcohol [extracellular space] <-> 4-Hydroxy-benzyl alcohol [cytosol]

55. 4-Hydroxybenzoate transport (extracellular)
   4-Hydroxybenzoate [extracellular space] <-> 4-Hydroxybenzoate [periplasm]
   Genes: NP_417096.1 or YP_026228.1

56. UHBZ1t LPAREN pp RPAREN
   4-Hydroxybenzoate [periplasm] + H+ [periplasm] -> 4-Hydroxybenzoate [cytosol] + H+ [cytosol]
   Genes: NP_416113.1

57. 4-hydroxybenzoate transport out via antiporter
   4-Hydroxybenzoate [cytosol] + H+ [periplasm] -> 4-Hydroxybenzoate [periplasm] + H+ [cytosol]
   Genes: NP_417707.1 and NP_417708.1

58. 4-hydroxyphenylacetaldehyde transport via diffusion (extracellular to periplasm)
   4-Hydroxyphenylacetaldehyde [extracellular space] <-> 4-Hydroxyphenylacetaldehyde [periplasm]
   Genes: NP_414776.1 or NP_415449.1 or NP_415895.1 or NP_416719.1 or YP_009518782.1

59. 4-hydroxy-L-threonine transport
   4-Hydroxy-L-threonine [extracellular space] <-> 4-Hydroxy-L-threonine [periplasm]
   Genes: NP_414776.1 or NP_415895.1 or NP_416719.1 or YP_009518782.1

60. 4-hydroxy-L-threonine transport
   4-Hydroxy-L-threonine [periplasm] + H+ [periplasm] -> 4-Hydroxy-L-threonine [cytosol] + H+ [cytosol]
   Genes: NP_417586.1

61. LalaDgluMdapDala (pentapeptide) transport via diffusion (extracellular to periplasm)
   L-alanine-D-glutamate-meso-2,6-diaminoheptanedioate-D-alanine [extracellular space] <-> L-alanine-D-glutamate-meso-2,6-diaminoheptanedioate-D-alanine [periplasm]
   Genes: NP_414776.1 or NP_415449.1 or NP_415895.1 or NP_416719.1 or YP_009518782.1

62. Tetrapeptide (LalaDgluMdapDala) transport via ABC system (periplasm)
   L-alanine-D-glutamate-meso-2,6-diaminoheptanedioate-D-alanine [periplasm] + ATP [cytosol] + H2O [cytosol] -> L-alanine-D-glutamate-meso-2,6-diaminoheptanedioate-D-alanine [cytosol] + ADP [cytosol] + H+ [cytosol] + Phosphate [cytosol]
   Genes: NP_415469.1 or (NP_415760.1 and NP_415761.1 and NP_415763.1 and YP_025300.1) or (NP_416682.4 and NP_416683.1 and NP_416684.1 and NP_416685.1) or (NP_415759.1 and NP_415760.1 and NP_415761.1 and NP_415763.1 and YP_025300.1) or (NP_415760.1 and NP_415761.1 and NP_415763.1 and NP_417492.1 and YP_025300.1)

63. 5-Dehydro-D-gluconate transport via diffusion (extracellular to periplasm)
   5-Dehydro-D-gluconate [extracellular space] <-> 5-Dehydro-D-gluconate [periplasm]
   Genes: NP_414776.1 or NP_415449.1 or NP_415895.1 or NP_416719.1 or YP_009518782.1

64. 5-Dehydro-D-gluconate transport via proton symport, reversible (periplasm)
   5-Dehydro-D-gluconate [periplasm] + H+ [periplasm] -> 5-Dehydro-D-gluconate [cytosol] + H+ [cytosol]
   Genes: NP_418686.1

65. 5-Methylthio-D-ribose transport via proton diffusion (extracellular to periplasm)
   5-Methylthio-D-ribose [extracellular space] <-> 5-Methylthio-D-ribose [periplasm]
   Genes: NP_414776.1 or NP_415449.1 or NP_415895.1 or NP_416719.1 or YP_009518782.1

66. 5-Methylthio-D-ribose transport via proton symport (periplasm)
   5-Methylthio-D-ribose [periplasm] + H+ [periplasm] -> 5-Methylthio-D-ribose [cytosol] + H+ [cytosol]

67. 6 aminopenicillanic acid transport via outer membrane porin
   6 Aminopenicillanic acid [extracellular space] <-> 6 Aminopenicillanic acid [periplasm]
   Genes: NP_414776.1 or NP_415449.1 or NP_415895.1 or NP_416719.1

68. 4-aminobutyrate transport via diffusion (extracellular to periplasm)
   4-Aminobutanoate [extracellular space] <-> 4-Aminobutanoate [periplasm]
   Genes: NP_414776.1 or NP_415449.1 or NP_415895.1 or NP_416719.1 or YP_009518782.1

69. GABA transport via ABC system  periplasm
   4-Aminobutanoate [periplasm] + ATP [cytosol] + H2O [cytosol] -> 4-Aminobutanoate [cytosol] + ADP [cytosol] + H+ [cytosol] + Phosphate [cytosol]
   Genes: NP_415023.1

70. 4-aminobutyrate/glutamate antiport (periplasm)
   4-Aminobutanoate [cytosol] + L-Glutamate [periplasm] <-> 4-Aminobutanoate [periplasm] + L-Glutamate [cytosol]
   Genes: NP_416009.1

71. 4-aminobutyrate transport in via proton symport (periplasm)
   4-Aminobutanoate [periplasm] + H+ [periplasm] -> 4-Aminobutanoate [cytosol] + H+ [cytosol]
   Genes: NP_417149.1

72. Acetoacetate transport via diffusion (extracellular to periplasm)
   Acetoacetate [extracellular space] <-> Acetoacetate [periplasm]
   Genes: NP_414776.1 or NP_415449.1 or NP_415895.1 or NP_416719.1 or YP_009518782.1

73. Acetoacetate transport via proton symport  (periplasm)
   Acetoacetate [periplasm] + H+ [periplasm] -> Acetoacetate [cytosol] + H+ [cytosol]
   Genes: NP_416727.1

74. Acetaldehyde reversible transport
   Acetaldehyde [extracellular space] <-> Acetaldehyde [cytosol]
   Genes: none (spontaneous)

75. Acetaldehyde reversible transport (periplasm)
   Acetaldehyde [periplasm] <-> Acetaldehyde [cytosol]
   Genes: none (spontaneous)

76. Acetaldehyde transport via diffusion (extracellular to periplasm)
   Acetaldehyde [extracellular space] <-> Acetaldehyde [periplasm]
   Genes: NP_414776.1 or NP_415449.1 or NP_415895.1 or NP_416719.1 or YP_009518782.1

77. N-acetyl-D-galactosamine 1-phosphate transport via diffusion (extracellular to periplasm)
   N-Acetyl-D-galactosamine 1-phosphate [extracellular space] <-> N-Acetyl-D-galactosamine 1-phosphate [periplasm]
   Genes: NP_414776.1 or NP_415449.1 or NP_415895.1 or NP_416719.1 or YP_009518782.1

78. N-acetyl-D-galactosamine transport via diffusion (extracellular to periplasm)
   N-Acetyl-D-galactosamine [extracellular space] <-> N-Acetyl-D-galactosamine [periplasm]
   Genes: NP_414776.1 or NP_415449.1 or NP_415895.1 or NP_416719.1 or YP_009518782.1

79. N-acetyl-D-glucosamine 1-phosphate transport via diffusion (extracellular to periplasm)
   N-Acetyl-D-glucosamine 1-phosphate [extracellular space] <-> N-Acetyl-D-glucosamine 1-phosphate [periplasm]
   Genes: NP_414776.1 or NP_415449.1 or NP_415895.1 or NP_416719.1 or YP_009518782.1

80. N-Acetyl-D-glucosamine transport via PEP:Pyr PTS
   N-Acetyl-D-glucosamine [extracellular space] + Phosphoenolpyruvate [cytosol] -> N-Acetyl-D-glucosamine 6-phosphate [cytosol] + Pyruvate [cytosol]
   Genes: NP_416884.1 or YP_026278.1 or (NP_417673.1 and YP_026278.1)

81. Galactose transport via PTS
   D-Galactose [extracellular space] + Phosphoenolpyruvate [cytosol] <-> D-Galactose 6-phosphate [cytosol] + Pyruvate [cytosol]
   Genes: NP_416884.1

82. N-Acetyl-D-glucosamine transport via diffusion (extracellular to periplasm)
   N-Acetyl-D-glucosamine [extracellular space] <-> N-Acetyl-D-glucosamine [periplasm]
   Genes: NP_414776.1 or NP_415449.1 or NP_415895.1 or NP_416719.1 or YP_009518782.1

83. N-Acetyl-D-glucosamine transport via PEP:Pyr PTS  (periplasm)
   N-Acetyl-D-glucosamine [periplasm] + Phosphoenolpyruvate [cytosol] -> N-Acetyl-D-glucosamine 6-phosphate [cytosol] + Pyruvate [cytosol]
   Genes: NP_416910.1 or (NP_416910.1 and NP_416911.1) or (NP_415205.1 and NP_416910.1 and NP_416911.1) or (NP_415619.1 and NP_416910.1 and NP_416912.1) or (NP_415619.1 and NP_416910.1 and NP_416911.1 and NP_416912.1)

84. N-acetyl-D-mannosamine transport via PTS
   N-Acetyl-D-mannosamine [extracellular space] + Phosphoenolpyruvate [cytosol] -> N-Acetyl-D-mannosamine 6-phosphate [cytosol] + Pyruvate [cytosol]
   Genes: NP_416884.1

85. N-acetyl-D-mannosamine transport via diffusion (extracellular to periplasm)
   N-Acetyl-D-mannosamine [extracellular space] <-> N-Acetyl-D-mannosamine [periplasm]
   Genes: NP_414776.1 or NP_415449.1 or NP_415895.1 or NP_416719.1 or YP_009518782.1

86. N-acetyl-D-mannosamine transport via PTS  (periplasm)
   N-Acetyl-D-mannosamine [periplasm] + Phosphoenolpyruvate [cytosol] -> N-Acetyl-D-mannosamine 6-phosphate [cytosol] + Pyruvate [cytosol]
   Genes: NP_416910.1 or (NP_416331.1 and NP_416332.1 and NP_416333.4 and NP_416910.1 and NP_416911.1)

87. N-acetylmuramate transport via diffusion (extracellular to periplasm)
   N-Acetylmuramate [extracellular space] -> N-Acetylmuramate [periplasm]
   Genes: NP_414776.1 or NP_415449.1 or NP_415895.1 or NP_416719.1 or YP_009518782.1

88. N-acetylmuramate transport via PEP:Pyr PTS (periplasm)
   N-Acetylmuramate [periplasm] + Phosphoenolpyruvate [cytosol] -> N-acetylmuramate 6-phosphate [cytosol] + Pyruvate [cytosol]
   Genes: (NP_416910.1 and NP_416911.1 and NP_416912.1) or (NP_416910.1 and NP_416911.1 and NP_416912.1 and NP_416924.1)

89. N-acetylneuraminate transport via diffusion (extracellular to periplasm)
   N-Acetylneuraminate [extracellular space] <-> N-Acetylneuraminate [periplasm]
   Genes: NP_415449.1 or NP_416719.1 or NP_418731.2 or YP_009518782.1

90. N-acetylneuraminate proton symport (periplasm)
   N-Acetylneuraminate [periplasm] + H+ [periplasm] -> N-Acetylneuraminate [cytosol] + H+ [cytosol]
   Genes: NP_417691.4 or NP_418699.4

91. Cisaconitat transport via diffusion extracellular to periplasm
   Cis-Aconitate [extracellular space] <-> Cis-Aconitate [periplasm]
   Genes: NP_414776.1 or NP_415895.1 or NP_416719.1 or YP_009518782.1

92. Cisaconitate transport periplasm
   Cis-Aconitate [periplasm] -> Cis-Aconitate [cytosol]

93. O-Acetyl-L-serine transport via diffusion (extracellular to periplasm)
   O-Acetyl-L-serine [extracellular space] <-> O-Acetyl-L-serine [periplasm]
   Genes: NP_414776.1 or NP_415449.1 or NP_415895.1 or NP_416719.1 or YP_009518782.1

94. O-Acetyl-L-serine export via facilitated transport
   O-Acetyl-L-serine [cytosol] -> O-Acetyl-L-serine [periplasm]
   Genes: NP_416050.4 or NP_416468.1 or NP_417073.1

95. Acetate transport via diffusion (extracellular to periplasm)
   Acetate [extracellular space] <-> Acetate [periplasm]
   Genes: NP_414776.1 or NP_415449.1 or NP_415895.1 or NP_416719.1 or NP_417096.1 or YP_009518782.1 or YP_026228.1

96. Acetate reversible transport via proton symport (periplasm)
   Acetate [periplasm] + H+ [periplasm] -> Acetate [cytosol] + H+ [cytosol]
   Genes: NP_414551.1

97. Na+/Acetate symport (periplasm)
   Acetate [periplasm] + Sodium [periplasm] -> Acetate [cytosol] + Sodium [cytosol]
   Genes: NP_418491.1

98. Adenine transport via diffusion (extracellular to periplasm)
   Adenine [extracellular space] <-> Adenine [periplasm]
   Genes: NP_414776.1 or NP_415449.1 or NP_415895.1 or NP_416719.1 or YP_009518782.1

99. Adenine transport via proton symport (reversible) (periplasm)
   Adenine [periplasm] + H+ [periplasm] -> Adenine [cytosol] + H+ [cytosol]
   Genes: NP_418111.1 or NP_418120.2 or NP_418170.1

100. Adenosine transport via diffusion (extracellular to periplasm)
   Adenosine [extracellular space] <-> Adenosine [periplasm]
   Genes: NP_414945.1

101. Adenosine transport in via proton symport (periplasm)
   Adenosine [periplasm] + H+ [periplasm] -> Adenosine [cytosol] + H+ [cytosol]
   Genes: NP_416601.1 or NP_416894.1 or NP_417439.4

102. Acetamide transport, extracellular
   Acetamide [extracellular space] -> Acetamide [cytosol]

103. AEP transport via diffusion extracellular to periplasm
   2-Aminoethylphosphonate [extracellular space] <-> 2-Aminoethylphosphonate [periplasm]
   Genes: NP_414776.1 or NP_415895.1 or NP_416719.1 or YP_009518782.1

104. AEP transport via ABC system periplasm
   2-Aminoethylphosphonate [periplasm] + ATP [cytosol] + H2O [cytosol] -> 2-Aminoethylphosphonate [cytosol] + ADP [cytosol] + H+ [cytosol] + Phosphate [cytosol]
   Genes: NP_414796.2

105. GlcNAc-anhMurNAc tripeptide transport in via proton symport (periplasm)
   N-Acetyl-D-glucosamine(anhydrous)N-Acetylmuramyl-tripeptide [periplasm] + H+ [periplasm] -> N-Acetyl-D-glucosamine(anhydrous)N-Acetylmuramyl-tripeptide [cytosol] + H+ [cytosol]
   Genes: NP_414967.1

106. GlcNAc-anhMurNAc tetrapeptide transport in via proton symport (periplasm)
   N-Acetyl-D-glucosamine(anhydrous)N-Acetylmuramyl-tetrapeptide [periplasm] + H+ [periplasm] -> N-Acetyl-D-glucosamine(anhydrous)N-Acetylmuramyl-tetrapeptide [cytosol] + H+ [cytosol]
   Genes: NP_414967.1

107. Agmatine transport via diffusion (extracellular to periplasm)
   Agmatine [extracellular space] <-> Agmatine [periplasm]
   Genes: NP_414776.1 or NP_415449.1 or NP_415895.1 or NP_416719.1 or YP_009518782.1

108. Agmatine/putrescine antiporter (periplasm)
   Agmatine [periplasm] + Putrescine [cytosol] <-> Agmatine [cytosol] + Putrescine [periplasm]
   Genes: NP_415108.1

109. Arginine/agmatine antiport (periplasm)
   Agmatine [cytosol] + L-Arginine [periplasm] <-> Agmatine [periplasm] + L-Arginine [cytosol]
   Genes: NP_418539.1

110. Arginine/ornithine antiporter (periplasm)
   L-Arginine [periplasm] + Ornithine [cytosol] <-> L-Arginine [cytosol] + Ornithine [periplasm]
   Genes: NP_416122.1

111. L-arginine transport out via proton antiport (cytoplasm to periplasm)
   L-Arginine [cytosol] + H+ [periplasm] -> L-Arginine [periplasm] + H+ [cytosol]
   Genes: NP_417398.1

112. L-arginine transport via ABC system (periplasm), EC 3.6.3.21
   L-Arginine [periplasm] + ATP [cytosol] + H2O [cytosol] -> ADP [cytosol] + L-Arginine [cytosol] + H+ [cytosol] + Phosphate [cytosol]
   Genes: (NP_416809.1 and NP_416810.1) or (NP_417736.2 and NP_417737.1 and YP_026209.1) or (NP_415382.1 and NP_415383.1 and NP_415384.1 and NP_415385.1) or (NP_416809.1 and NP_416810.1 and NP_416811.1 and NP_416813.1) or (NP_415381.1 and NP_415382.1 and NP_415383.1 and NP_415384.1 and NP_415385.1)

113. ARGtiDF
   L-Arginine [extracellular space] <-> L-Arginine [cytosol]
   Genes: NP_415019.1

114. L-arginine transport via diffusion (extracellular to periplasm)
   L-Arginine [extracellular space] <-> L-Arginine [periplasm]
   Genes: NP_414776.1 or NP_415449.1 or NP_415895.1 or NP_416719.1 or YP_009518782.1

115. Ornithine transport via ABC system (periplasm), EC 3.6.3.21
   ATP [cytosol] + H2O [cytosol] + Ornithine [periplasm] -> ADP [cytosol] + H+ [cytosol] + Ornithine [cytosol] + Phosphate [cytosol]
   Genes: (NP_416809.1 and NP_416810.1) or (NP_416809.1 and NP_416810.1 and NP_416811.1 and NP_416813.1)

116. Ornithine transport via diffusion
   Ornithine [extracellular space] <-> Ornithine [cytosol]
   Genes: NP_415019.1

117. Putrescine/ornithine antiporter (periplasm)
   Ornithine [cytosol] + Putrescine [periplasm] <-> Ornithine [periplasm] + Putrescine [cytosol]
   Genes: NP_415219.1

118. Ornithine transport via diffusion (extracellular to periplasm)
   Ornithine [extracellular space] <-> Ornithine [periplasm]
   Genes: NP_414776.1 or NP_415449.1 or NP_415895.1 or NP_416719.1 or YP_009518782.1

119. Putrescine transport via ABC system (periplasm), EC 3.6.3.31
   ATP [cytosol] + H2O [cytosol] + Putrescine [periplasm] -> ADP [cytosol] + H+ [cytosol] + Phosphate [cytosol] + Putrescine [cytosol]
   Genes: NP_414796.2 or NP_416270.1 or YP_026225.1 or (NP_415957.1 and NP_415958.1) or (NP_415957.1 and NP_415958.1 and NP_415960.1) or (NP_415375.1 and NP_415376.4 and NP_415377.1 and NP_415378.1) or (NP_415641.1 and NP_415642.1 and NP_415643.3 and NP_415644.1) or (NP_415957.1 and NP_415958.1 and NP_415959.1 and NP_415960.1)

120. Putrescine transport in via proton symport
   H+ [periplasm] + Putrescine [periplasm] -> H+ [cytosol] + Putrescine [cytosol]
   Genes: NP_415219.1 or NP_415812.4 or NP_416518.2

121. Putrescine transport via diffusion (extracellular to periplasm)
   Putrescine [extracellular space] <-> Putrescine [periplasm]
   Genes: NP_414776.1 or NP_415449.1 or NP_415895.1 or NP_416719.1 or YP_009518782.1

122. Ai2 transport, outer membrane
   (2R,4S)-2-methyl-2,3,3,4-tetrahydroxytetrahydrofuran [extracellular space] <-> (2R,4S)-2-methyl-2,3,3,4-tetrahydroxytetrahydrofuran [periplasm]
   Genes: NP_414776.1 or NP_415449.1 or NP_415895.1 or NP_416719.1

123. Autoinducer-2 ABC transporter
   ATP [cytosol] + H2O [cytosol] + (2R,4S)-2-methyl-2,3,3,4-tetrahydroxytetrahydrofuran [periplasm] -> ADP [cytosol] + H+ [cytosol] + (2R,4S)-2-methyl-2,3,3,4-tetrahydroxytetrahydrofuran [cytosol] + Phosphate [cytosol]
   Genes: NP_416030.1 and NP_416031.1 and NP_416032.1 and NP_416033.1

Subsystem: Transport reactions